RHEA:65060: taurochenodeoxycholate + NADP(+) = 7-oxotaurolithocholate + NADPH + H(+)

Left side:
- taurochenodeoxycholate: CHEBI:9407; formula C26H44NO6S, charge -1; SMILES C[C@H](CCC(=O)NCCS(=O)(=O)[O-])[C@H]1CC[C@H]2[C@@H]3[C@H](O)C[C@@H]4C[C@H](O)CC[C@]4(C)[C@H]3CC[C@]12C
- NADP(+) [NADP(3−)]: CHEBI:58349; formula C21H25N7O17P3, charge -3; SMILES NC(=O)c1ccc[n+]([C@@H]2O[C@H](COP(=O)([O-])OP(=O)([O-])OC[C@H]3O[C@@H](n4cnc5c(N)ncnc54)[C@H](OP(=O)([O-])[O-])[C@@H]3O)[C@@H](O)[C@H]2O)c1
Right side:
- 7-oxotaurolithocholate: CHEBI:137724; formula C26H42NO6S, charge -1; SMILES C[C@H](CCC(=O)NCCS(=O)(=O)[O-])[C@H]1CC[C@H]2[C@@H]3C(=O)C[C@@H]4C[C@H](O)CC[C@]4(C)[C@H]3CC[C@]12C
- NADPH [NADPH(4−)]: CHEBI:57783; formula C21H26N7O17P3, charge -4; SMILES NC(=O)C1=CN([C@@H]2O[C@H](COP(=O)([O-])OP(=O)([O-])OC[C@H]3O[C@@H](n4cnc5c(N)ncnc54)[C@H](OP(=O)([O-])[O-])[C@@H]3O)[C@@H](O)[C@H]2O)C=CC1
- H(+) [hydron]: CHEBI:15378; formula H, charge 1; SMILES [H+]
Reaction SMILES (left to right): [H][C@@]12C[C@H](O)CC[C@]1(C)[C@@]1([H])CC[C@@]3(C)[C@@]([H])(CC[C@]3([H])[C@H](C)CCC(=O)NCCS(=O)(=O)[O-])[C@]1([H])[C@H](O)C2.NC(=O)C1=CC=C[N+]([C@@H]2O[C@H](COP(=O)([O-])OP(=O)([O-])OC[C@H]3O[C@@H](N4C=NC5=C4N=CN=C5N)[C@H](OP(=O)([O-])[O-])[C@@H]3O)[C@@H](O)[C@H]2O)=C1>>[H][C@]12CC(=O)[C@]3([H])[C@]([H])(CC[C@@]4(C)[C@@]3([H])CC[C@]4([H])[C@H](C)CCC(=O)NCCS(=O)(=O)[O-])[C@@]1(C)CC[C@@H](O)C2.NC(=O)C1=CN([C@@H]2O[C@H](COP(=O)([O-])OP(=O)([O-])OC[C@H]3O[C@@H](N4C=NC5=C4N=CN=C5N)[C@H](OP(=O)([O-])[O-])[C@@H]3O)[C@@H](O)[C@H]2O)C=CC1.[H+]
Status: approved, chemically balanced.
Gene Ontology function: GO:0004090 carbonyl reductase (NADPH) activity
Specific form of: a secondary alcohol + NADP(+) = a ketone + NADPH + H(+) (RHEA:19257)

Enzymes curated in Swiss-Prot (10 proteins, 10 organisms):
- Clostridium sardiniense (Clostridium absonum): hdha, 7alpha-hydroxysteroid dehydrogenase (G9FRD7; physiological direction left-to-right; experimental; PMID:24810359)
- Homo sapiens (Human): HSD11B1, 11-beta-hydroxysteroid dehydrogenase 1 (P28845; physiological direction right-to-left; experimental; PMID:21453287)
- Bos taurus (Bovine): 11-beta-hydroxysteroid dehydrogenase 1 (Q8HZJ8; physiological direction right-to-left; by similarity)
- Cavia porcellus (Guinea pig): HSD11B1, 11-beta-hydroxysteroid dehydrogenase 1 (Q6QLL4; physiological direction right-to-left; by similarity)
- Mesocricetus auratus (Golden hamster): HSD11B1, 11-beta-hydroxysteroid dehydrogenase 1 (Q6R0J2; physiological direction right-to-left; by similarity)
- Mus musculus (Mouse): Hsd11b1, 11-beta-hydroxysteroid dehydrogenase 1 (P50172; physiological direction right-to-left; by similarity)
- Oryctolagus cuniculus (Rabbit): HSD11B1, 11-beta-hydroxysteroid dehydrogenase 1 (Q7M3I4; physiological direction right-to-left; by similarity)
- Ovis aries (Sheep): HSD11B1, 11-beta-hydroxysteroid dehydrogenase 1 (P51975; physiological direction right-to-left; by similarity)
- Rattus norvegicus (Rat): Hsd11b1, 11-beta-hydroxysteroid dehydrogenase 1 (P16232; physiological direction right-to-left; by similarity)
- Saimiri sciureus (Common squirrel monkey): HSD11B1, 11-beta-hydroxysteroid dehydrogenase 1 (Q29608; physiological direction right-to-left; by similarity)

Literature: PMID:21453287, PMID:24810359
